A biosynthetic gene cluster
Organism: Streptomyces sp. MSC090213JE08 (NCBI taxon 1670457)
Biosynthetic class: PKS
Locus: LC061217.1
Annotation: completeness unknown, quality questionable.

Genes, in cluster order
- stzR (BAT51057.1): SARP family transcriptional regulator. predicted role: regulatory
- stzK (BAT51058.1): FAD-dependent monooxygenase. predicted role: biosynthetic, additional; domains Pyr_redox_2, DAO
- stzJ (BAT51059.1): dehydrogenase. predicted role: biosynthetic, additional; domains Acyl-CoA_dh_N, Acyl-CoA_dh_1
- stzI (BAT51060.1): dehydrogenase. predicted role: biosynthetic, additional
- stzH (BAT51061.1): aminotransferase. predicted role: biosynthetic, additional; domain order Aminotran_3
- stzG (BAT51062.1): flavin reductase. predicted role: biosynthetic, additional
- stzF (BAT51063.1): cyclase
- stzE (BAT51064.1): cyclase
- stzD (BAT51065.1): type I polyketide synthase. predicted role: biosynthetic; domain order PKS_KS(Hybrid-KS) - PKS_AT - PKS_PP - PKS_KS(Modular-KS) - PKS_AT - PKS_DH - PKS_KR - ACP - PKS_KS(Modular-KS) - PKS_AT - PKS_DH - PKS_KR - ACP - PKS_Docking_Cterm
- stzC (BAT51066.1): type I polyketide synthase. predicted role: biosynthetic; domain order PKS_Docking_Nterm - PKS_KS(Modular-KS) - PKS_AT - PKS_DH - PKS_KR - ACP - PKS_KS(Modular-KS) - PKS_AT - PKS_DH - PKS_KR - ACP - PKS_Docking_Cterm
- stzB (BAT51067.1): type I polyketide synthase. predicted role: biosynthetic; domain order PKS_Docking_Nterm - PKS_KS(Modular-KS) - PKS_AT - PKS_DH - PKS_KR - ACP - TD
- stzA (BAT51068.1): type II thioesterase. predicted role: biosynthetic, additional; domain order Thioesterase

References: PMID 26403163

This cluster makes streptazone E (MIBiG BGC0001296).

Compounds
- streptazone E: C12H13NO, 187.0997 Da; SMILES C\C=C\C=C1/C=CC2=C1C(=O)CCN2; database ids npatlas:NPA05197